Possible Homo sapiens genes, matched automatically to the figure's text: ERRFI1, DHRS9, HGF, PLAU, AKAP12, EGR1, PTGS2, FOS
Possible Mus musculus genes, matched automatically to the figure's text: Errfi1, Dhrs9, Hgf, Plau, Akap12, Ptgs2, Fos

Caption: Time ordered sequential events control cellular decision of migration. Schematic representation of events regulating the initiation, maintenance, modulation and stopping of cell migration. (A) The migratory response depends on a certain threshold of gene activity, as indicated by the dashed line, and proceeds as long as no context information is provided via a stop signal or the sustained activation is depleted. (B) Summary scheme of the model for migration. A first pulse-like HGF stimulus is required to transform the cell into a sensitive state for migration. To initiate and sustain migration, a second input preferably through the EGF-R signaling pathway is required. This second input can be modulated by a number of genes. Context information is integrated through the PKA pathway, which can stop migration at any point in time.
Paper: Gene network dynamics controlling keratinocyte migration. Hauke Busch, et al. Mol Syst Biol. 2008;4:199-199. PMC2516358, F7
Pathway figure: Time ordered sequential events control cellular decision of migration
